Pcyox1 (MGI:MGI:1914131)
GO-CAM causal activity model. Organism: Mus musculus.

Annotated activities:
- Pcyox1 acts causally upstream of or within prenylcysteine catabolic process [mutant phenotype: PMID 12151402]
- Pcyox1 has prenylcysteine oxidase activity [mutant phenotype: PMID 12151402]
Other statements:
- Pcyox1 (located in lysosome) [direct assay: PMID 29514215]